N-gamma-Acetyldiaminobutyrate (cpd03862) in ModelSEED biochemistry

formula C6H12N2O3, charge 0, mass 160.0; SMILES CC(=O)NCC[C@H]([NH3+])C(=O)[O-]; InChIKey YLZRFVZUZIJABA-YFKPBYRVSA-N

Synonyms: (2S)-2-azaniumyl-4-acetamidobutanoate; (2S)-4-acetamido-2-aminobutanoate; (2S)-4-acetamido-2-ammoniobutanoate; (2S)-4-acetamido-2-azaniumylbutanoate; N-acetyl-L-2,4-diaminobutanoate; N4-acetyl-L-2,4-diaminobutanoate; N(gamma)-Acetyldiaminobutyrate; N-Acetyl-L-2,4-diaminobutanoate

KEGG C06442; MetaCyc N-ACETYL-L-24-DIAMINOBUTANOATE; ChEBI 58929

Formed in:
- Acetyl-CoA + L-2,4-Diaminobutyrate <=> CoA + H+ + N-gamma-Acetyldiaminobutyrate (rxn04787, EC 2.3.1.178)
- H2O + Ectoine => N-gamma-Acetyldiaminobutyrate (rxn04788, EC 4.2.1.108)